Relations of Homo sapiens ACADVL in Recon X, through Pathway Commons
The pairs below are inferred automatically from reactions and complexes. Any citations are for those, not for the pair itself.

ACADVL catalyses a step that follows the step catalysed by ACAA2 [PMID 7649996, 7775433, 7923814, 9469587, 9568246, 9819701 and 8 more]; ACADL [PMID 1047780, 8973539, 9469587, 9510849, 9819701, 10407780 and 7 more]; ACADM [PMID 1047780, 2565344, 3035565, 8973539, 9469587, 9510849 and 8 more]; ACADS [PMID 2565344, 3035565, 9510849, 11751554, 20195903, 20490924]; ACADSB [PMID 1047780, 8973539, 9469587, 9510849, 9819701, 10407780 and 6 more]; ACAT1 [PMID 676035, 20195903, 20490924]; ACO1 [PMID 7061426, 7150652, 8717435, 11768308, 16906315]; ACO2 [PMID 7061426, 7150652, 8717435, 11768308, 16906315]; ACOT2 [PMID 9153233, 10092594, 10578051, 10817395, 10944470, 11013297 and 7 more]; ACOT7 [PMID 9153233, 10092594, 10578051, 10817395, 10944470, 11013297 and 7 more]; ACOX1 [PMID 1047780, 8973539, 9510849, 10407780, 11135616, 11356167 and 5 more]; ACSL1 [PMID 9510849, 9784915, 10479480, 10675551, 11707336, 20195903 and 1 more]; ACSL3 [PMID 9510849, 9784915, 10479480, 10675551, 11707336, 20195903 and 1 more]; ACSL4 [PMID 9510849, 9784915, 10479480, 10675551, 11707336, 20195903 and 1 more]; ACSL5 [PMID 9510849, 9784915, 10479480, 10675551, 11707336, 20195903 and 1 more]; ACSS1 [PMID 7061426, 7150652, 8717435, 11768308, 16906315]; ACSS2 [PMID 7061426, 7150652, 8717435, 11768308, 16906315]; ACSS3 [PMID 7061426, 7150652, 8717435, 11768308, 16906315]; ADH1A [PMID 20195903, 20490924]; ADH1B [PMID 20195903, 20490924]; ADH1C [PMID 20195903, 20490924]; ADH4 [PMID 20195903, 20490924]; ADH5 [PMID 20195903, 20490924]; ADH6 [PMID 20195903, 20490924]; ADH7 [PMID 20195903, 20490924].
ACADVL catalyses a step that follows the step catalysed by AK5 [PMID 10215863, 11768308]; ALAS1 [PMID 2263504, 20195903, 20490924]; ALAS2 [PMID 2263504, 20195903, 20490924]; AOC1 [PMID 9510849, 12654921, 20195903, 20490924]; BCKDHB [PMID 2699399, 9665099, 20195903, 20490924]; CMPK1 [PMID 10462544, 11768308, 11912132]; CPT2 [PMID 1528846, 1540149, 1988962, 7711730, 9510849, 11274214 and 5 more]; CRAT [PMID 3759988, 11257506, 20195903, 20490924]; CS [PMID 9933076, 16006620, 20195903, 20490924]; ECHS1 [PMID 8188708, 11580916, 20195903, 20490924]; ECI1 [PMID 20195903, 20490924]; ENPP1 [PMID 1121274, 1679347, 3194209, 6378901, 8241273, 20195903 and 1 more]; ENTPD1 [PMID 7592562, 11923312, 11994049, 13163064, 15893380, 20195903 and 1 more]; ENTPD3 [PMID 7592562, 11923312, 11994049, 13163064, 15893380, 20195903 and 1 more]; ENTPD8 [PMID 7592562, 11923312, 11994049, 13163064, 15893380, 20195903 and 1 more]; ETFA [PMID 3170610, 7601336, 9510849, 11427448, 11751554, 20195903 and 2 more]; ETFB [PMID 3170610, 7601336, 9510849, 11427448, 11751554, 20195903 and 2 more]; GCAT [PMID 2263504, 10712613, 20195903, 20490924]; GLYAT [PMID 657530, 3707752, 10079066, 10903396, 11406611, 20195903 and 1 more]; HADHB [PMID 9510849, 11427448, 20195903, 20490924, 21281499]; HMGCS2 [PMID 7893153, 20195903, 20490924]; LEFTY1 [PMID 11427448, 12654921, 20195903, 20490924]; MCAT [PMID 12882974, 20195903, 20490924]; MCCC1 [PMID 7059658, 20195903, 20490924]; MCCC2 [PMID 7059658, 20195903, 20490924].
ACADVL catalyses a step that follows the step catalysed by NAGS [PMID 7126172, 8898873, 12459178, 12594532, 20195903, 20490924]; NME1 [PMID 11768308]; NME2 [PMID 11768308]; NME3 [PMID 11768308]; NME6 [PMID 11768308]; OTC [PMID 7061426, 7150652, 8717435, 11768308, 16906315]; PANK1 [PMID 1121274, 1679347, 3194209, 6378901, 8241273, 20195903 and 1 more]; PANK2 [PMID 1121274, 1679347, 3194209, 6378901, 8241273, 20195903 and 1 more]; PANK3 [PMID 1121274, 1679347, 3194209, 6378901, 8241273, 20195903 and 1 more]; PANK4 [PMID 1121274, 1679347, 3194209, 6378901, 8241273, 20195903 and 1 more]; PYCR1 [PMID 11427448, 12654921, 20195903, 20490924]; PYCR2 [PMID 11427448, 12654921, 20195903, 20490924]; PYCR3 [PMID 11427448, 12654921, 20195903, 20490924]; RRM1 [PMID 11768308, 14729598]; RRM2 [PMID 11768308, 14729598]; SCD [PMID 8076640, 9620315, 20195903, 20490924]; SCD5 [PMID 8076640, 9620315, 20195903, 20490924]; SCP2 [PMID 10706581, 20195903, 20490924]; SDHA [PMID 6945861, 9510849, 11427448, 11751554, 20195903, 20490924 and 1 more]; SDHB [PMID 6945861, 9510849, 11427448, 11751554, 20195903, 20490924 and 1 more]; SDHC [PMID 6945861, 9510849, 11427448, 11751554, 20195903, 20490924 and 1 more]; SDHD [PMID 6945861, 9510849, 11427448, 11751554, 20195903, 20490924 and 1 more]; SDS [PMID 34392, 6151837, 7696329, 11322891, 12545200, 16951743 and 2 more]; SLC25A16 [PMID 14598172, 20195903, 20490924]; SLC25A19 [PMID 11226231, 11768308].
ACADVL catalyses a step that follows the step catalysed by SPR [PMID 1735445, 1988962, 2355017, 6361812, 7892212, 20195903 and 1 more]; SUCLA2 [PMID 9765291, 13783048, 20195903, 20490924]; SUCLG1 [PMID 9765291, 13783048, 20195903, 20490924]; SUCLG2 [PMID 9765291, 13783048, 20195903, 20490924]; TUBA8 [PMID 8188708, 11580916, 20195903, 20490924].
ACADVL catalyses a step that precedes the step catalysed by ACAA2 [PMID 7649996, 7775433, 7923814, 9469587, 9568246, 9819701 and 8 more]; ACACB [PMID 10677481, 20195903, 20490924]; ACADM [PMID 1730577, 2565344, 20195903, 20490924]; ACADS [PMID 2565344, 20195903, 20490924]; ACAT1 [PMID 676035, 20195903, 20490924]; ADH1A [PMID 20195903, 20490924]; ADH1B [PMID 20195903, 20490924]; ADH1C [PMID 20195903, 20490924]; ADH4 [PMID 20195903, 20490924]; ADH5 [PMID 20195903, 20490924]; ADH6 [PMID 20195903, 20490924]; ADH7 [PMID 20195903, 20490924]; AK5 [PMID 10215863, 11768308]; CMPK1 [PMID 10462544, 11768308, 11912132]; CRAT [PMID 3759988, 20195903, 20490924]; CS [PMID 9933076, 16006620, 20195903, 20490924]; DBI [PMID 8001684, 9510849, 11427448, 11751554, 11859412, 16908521 and 2 more]; DECR1 [PMID 7818482]; ECHS1 [PMID 1730577, 20195903, 20490924]; ECI1 [PMID 20195903, 20490924]; ENPP1 [PMID 1121274, 1679347, 3194209, 6378901, 8241273, 20195903 and 1 more]; GCAT [PMID 10712613, 20195903, 20490924]; HADH [PMID 20195903, 20490924]; HADHB [PMID 1540149, 1550553, 7649996, 7775433, 7923814, 9469587 and 11 more]; HMGCS2 [PMID 7893153, 20195903, 20490924].
ACADVL catalyses a step that precedes the step catalysed by LEFTY1 [PMID 12654921, 20195903, 20490924]; MPST [PMID 12654921, 20195903, 20490924]; NAGS [PMID 7126172, 8898873, 12459178, 12594532, 20195903, 20490924]; NME1 [PMID 11768308]; NME2 [PMID 11768308]; NME3 [PMID 11768308]; NME6 [PMID 11768308]; NT5C2 [PMID 8450671, 11768308]; PANK1 [PMID 1121274, 1679347, 3194209, 6378901, 8241273, 20195903 and 1 more]; PANK2 [PMID 1121274, 1679347, 3194209, 6378901, 8241273, 20195903 and 1 more]; PANK3 [PMID 1121274, 1679347, 3194209, 6378901, 8241273, 20195903 and 1 more]; PANK4 [PMID 1121274, 1679347, 3194209, 6378901, 8241273, 20195903 and 1 more]; PYCR1 [PMID 12654921, 20195903, 20490924]; PYCR2 [PMID 12654921, 20195903, 20490924]; PYCR3 [PMID 12654921, 20195903, 20490924]; SDS [PMID 34392, 6151837, 7696329, 11322891, 12545200, 16951743 and 2 more]; SLC25A19 [PMID 11226231, 11768308].
ACADVL controls consumption of (4-hydroxy-3-methoxyphenyl)acetaldehyde [PMID 1898068]; (4Z,7Z,10Z,13Z,16Z)-docosapentaenoyl-CoA; (4Z,7Z,10Z,13Z,16Z,19Z)-docosahexaenoyl-CoA; (6Z,9Z,12Z,15Z)-octadecatetraenoyl-CoA [PMID 20195903, 20490924]; 2'-deoxyadenosine 5'-monophosphate(2-) [PMID 11768308]; FAD [PMID 9510849, 11427448, 11751554, 20195903, 20490924, 21281499]; alpha-linolenoyl-CoA [PMID 20195903, 20490924]; coenzyme A(4-) [PMID 20195903, 20490924]; dADP(3-) [PMID 11768308]; gamma-linolenoyl-CoA(4-) [PMID 20195903, 20490924]; homovanillic acid [PMID 1898068]; myristoyl-CoA(4-) [PMID 11427448, 20195903, 20490924]; palmitoyl-CoA(4-) [PMID 1540149, 9510849, 13295225, 20195903, 20490924]; stearoyl-CoA(4-) [PMID 11751554].
ACADVL controls production of (3Z,6Z)-dodecadienoyl-CoA [PMID 20195903, 20490924]; (4-hydroxy-3-methoxyphenyl)acetaldehyde [PMID 1898068]; (S)-3-hydroxyoctadecanoyl-CoA [PMID 11751554]; (S)-3-hydroxypalmitoyl-CoA [PMID 9510849]; (S)-3-hydroxytetradecanoyl-CoA [PMID 11427448]; 2'-deoxyadenosine 5'-monophosphate(2-) [PMID 11768308]; acetyl-CoA(4-) [PMID 20195903, 20490924]; dADP(3-) [PMID 11768308]; homovanillic acid [PMID 1898068]; lauroyl-CoA(4-) [PMID 20195903, 20490924]; myristoyl-CoA(4-) [PMID 20195903, 20490924].
ACADVL is in a complex with HADHB.